EC 2.3.1.216: 5,7-dihydroxy-2-methylchromone synthase

Other names: pentaketide chromone synthase
Class: Transferases (EC 2.-.-.-) > Acyltransferases (EC 2.3.-.-) > Transferring groups other than amino-acyl groups (EC 2.3.1.-)
Reaction catalysed:
- 5 malonyl-CoA + 4 H(+) = 5,7-dihydroxy-2-methyl-4H-chromen-4-one + 5 CO2 + 5 CoA + H2O
Rhea reactions: 5 malonyl-CoA + 4 H(+) = 5,7-dihydroxy-2-methyl-4H-chromen-4-one + 5 CO2 + 5 CoA + H2O (RHEA:34839)
Comments:
- A polyketide synthase from the plant Aloe arborescens (aloe).
Pathways recorded on its proteins:
- Secondary metabolite biosynthesis; flavonoid biosynthesis (1)

Swiss-Prot proteins (1 in 1 organisms):
- Aloe arborescens (Kidachi aloe): Q58VP7
